Ortholog: angiopoietin 1
KEGG ortholog K05465
Symbol: ANGPT1

Pathways
- MAPK signaling pathway (map04010)
- Ras signaling pathway (map04014)
- Rap1 signaling pathway (map04015)
- HIF-1 signaling pathway (map04066)
- PI3K-Akt signaling pathway (map04151)
- Rheumatoid arthritis (map05323)

Diseases
- Hereditary angioedema (H01006)

Functional classification
- KEGG Orthology (KO) > Brite Hierarchies > Protein families: signaling and cellular processes > Cytokines and neuropeptides
- Cytokines and neuropeptides > Cytokines > Growth factors (RTK binding)

Genes in model organisms
- Homo sapiens (human): ANGPT1
- Mus musculus (house mouse): Angpt1
- Rattus norvegicus (rat): Angpt1
- Danio rerio (zebrafish): angpt1

References
- Tsigkos S et al. Angiopoietins in angiogenesis and beyond. Expert Opin Investig Drugs 12:933-41 (2003) doi:10.1517/13543784.12.6.933
- Davis S et al. Isolation of angiopoietin-1, a ligand for the TIE2 receptor, by secretion-trap expression cloning. Cell 87:1161-9 (1996) PMID:8980223
